ARG1: pathway-derived functional interactions
Reactome functional interaction network. Organism: Homo sapiens.

ARG1 is acted on by [expression control] CREB1, NFIC.